Pathway figure: Signaling pathway activated by PAR2 to cause smooth muscle contraction in prostate
Paper: Protease‐activated receptor 2 activates CRAC‐mediated Ca2+ influx to cause prostate smooth muscle contraction. Madhumita Paul, et al. FASEB Bioadv. 2019 Apr;1(4):255-264. PMC6563600, Figure 6

Caption: Schematic representation of signaling pathway activated by PAR2 to cause smooth muscle contraction in prostate. Stimulation of PAR2 activates PLCβ/IP3 signal cascade to release Ca2+ from sarcoplasmic reticulum (SR) in smooth muscle cells of the prostate. The released Ca2+ initiates smooth muscle contraction via MLC kinase activation and increased phosphorylation of MLC20. Furthermore, Ca2+ released from the SR also activates STIM channels on the SR membrane, that activate the Orai CRAC channels, causing an influx of extracellular Ca2+ that sustains smooth muscle contraction by a mechanism that may involve MLC20 phosphorylation
